Urea degradation in Verminephrobacter eiseniae (strain EF01-2)

Class: Nitrogen metabolism

Sub-pathway: CO(2) and NH(3) from urea (urease route)
Step 1 of 1: Urease subunit gamma, gene ureA (Veis_1729), UniProt A1WIM6, EC 3.5.1.5
  urea + 2 H2O + H(+) = hydrogencarbonate + 2 NH4(+) [RHEA:20557]
  Location: Cytoplasm
  Evidence for the pathway: by sequence model
Step 1 of 1: Urease subunit beta, gene ureB (Veis_1727), UniProt A1WIM4, EC 3.5.1.5
  urea + 2 H2O + H(+) = hydrogencarbonate + 2 NH4(+) [RHEA:20557]
  Location: Cytoplasm
  Evidence for the pathway: by sequence model
Step 1 of 1: Urease subunit alpha, gene ureC (Veis_1726), UniProt A1WIM3, EC 3.5.1.5
  urea + 2 H2O + H(+) = hydrogencarbonate + 2 NH4(+) [RHEA:20557]
  Cofactors: Ni cation
  Location: Cytoplasm
  Evidence for the pathway: by sequence model
